Pathway: 1,6-anhydro-N-acetylmuramate degradation
Organism: Serratia proteamaculans (strain 568)

Class: Amino-sugar metabolism

Member: Anhydro-N-acetylmuramic acid kinase, gene anmK (Spro_2216), UniProt A8GDX7, EC 2.7.1.170
  1,6-anhydro-N-acetyl-beta-muramate + ATP + H2O = N-acetyl-D-muramate 6-phosphate + ADP + H(+) [RHEA:24952]
  Evidence for the pathway: by sequence model
Member: N-acetylmuramic acid 6-phosphate etherase, gene murQ (Spro_3661), UniProt A8GI17, EC 4.2.1.126
  N-acetyl-D-muramate 6-phosphate + H2O = N-acetyl-D-glucosamine 6-phosphate + (R)-lactate [RHEA:26410]
  Evidence for the pathway: by sequence model
